Reaction class: C1x-C2x:*-*:C1y+C2y-C1y+C2y; C1y-C2x:O1a-*:C1y+C2x-C1y+C2x
KEGG reaction class RC03281 (atom-type changes at the reaction centre, the different atoms and the matched atoms)

Substrate-product pairs:
3alpha-Hydroxy-3,5-dihydromonacolin L acid / Monacolin L acid

Reactions:
3alpha-Hydroxy-3,5-dihydromonacolin L acid <=> Monacolin L acid + H2O (R10792)

Pathways:
Biosynthesis of various other secondary metabolites (rn00997)
Metabolic pathways (rn01100)
Biosynthesis of secondary metabolites (rn01110)

Orthologs:
dihydromonacolin L/monacolin L hydroxylase [EC:1.14.14.124 1.14.14.125] (K20980)
